BAP1 (BRCA1 associated protein-1 (ubiquitin carboxy-terminal hydrolase))
Signalling relations curated in SPIKE. Organism: Homo sapiens.

- Member of: BAP1-HAFC1-YY1 (complex)
- Upstream: MIR429 inhibits (-) BAP1. Luciferase activity assay [Hyun 2009, PMID 20005803]
- Upstream: MIR200B inhibits (-) BAP1. Luciferase activity assay [Hyun 2009, PMID 20005803]
- Upstream: MIR200A inhibits (-) BAP1. Luciferase activity assay [Hyun 2009, PMID 20005803]
- Upstream: MIR141 inhibits (-) BAP1. Luciferase activity assay [Hyun 2009, PMID 20005803]
- Upstream: ATR regulates (effect not stated) BAP1 by phosphorylation. Stokes et al (Comb Lab) [Stokes 2007, PMID 18077418]
- Upstream: ATM regulates (effect not stated) BAP1 by phosphorylation [Matsuoka 2007, PMID 17525332]
- Interacts with: BRCA1 (IP) [PMID 9528852, 16713569]; TBC1D9 (Y2H) [PMID 17088979]; UBE2D4 (Y2H) [PMID 19549727]; UBE2J1 (Y2H) [PMID 19690564]; SUMO2 (Y2H) [PMID 16169070]; UBE2L6 (Y2H) [PMID 19549727]; UBE2E3 (Y2H) [PMID 19549727]; UBE2V1 (Y2H) [PMID 19549727]; UBE2V2 (Y2H) [PMID 19549727]; UBE2D3 (Y2H) [PMID 19549727]; UBE2E1 (Y2H) [PMID 19549727]; UBE2D1 (Y2H) [PMID 19549727]; UBE2D2 (Y2H) [PMID 19549727]; YY1 (IP) [PMID 20805357]